# preQ1-II regulon

Organism: Streptococcus gordonii str. Challis substr. CH1
Source: RegPrecise 3
Regulator type: RNA regulatory element
Size: 1 genes in 1 operons
Method: comparative genomics reconstruction; positions are relative to the first gene's start codon

Regulated operons:
- queT. Element: TTATGCTATACTAGT... at -133 (score 75). Genes: queT (SGO_1391): Substrate-specific component QueT (COG4708) of predicted queuosine-regulated ECF transporter.

Biological process: Queuosine biosynthesis
Effector: Pre-queuosine
Regulator family: RF01054
Regulog: preQ1-II - Streptococcaceae
